MNXR157544: GDP-L-colitose synthase

Reaction: GDP-4-dehydro-3,6-dideoxy-alpha-D-mannose + NADPH = GDP-beta-L-colitose + NADP(+)
Not balanced or not checked.

The same reaction in each source database:
- BiGG GDPCOLS_p (GDP-L-colitose synthase): Nicotinamide adenine dinucleotide phosphate + GDP-beta-L-colitose = H+ + Nicotinamide adenine dinucleotide phosphate - reduced + GDP-4-dehydro-3,6-dideoxy-alpha-D-mannose
